Cytochromes-CL-Ox (cpd26790) in ModelSEED biochemistry

formula FeR, charge 3; SMILES [*][Fe+3]

Synonyms: an oxidized cytochrome cL

MetaCyc Cytochromes-CL-Ox

Consumed in:
- 2 Cytochromes-CL-Ox + Primary-Alcohols <=> 2 H+ + Aldehydes + 2 Cytochromes-CL-Red (rxn21641, EC 1.1.2.7)
- Methanol + 2 Cytochromes-CL-Ox <=> Formaldehyde + 2 H+ + 2 Cytochromes-CL-Red (rxn23811, EC 1.1.2.7, 1.1.2.e)
- 2-Chloroethanol + 2 Cytochromes-CL-Ox <=> 2 H+ + 2-Chloroethanal + 2 Cytochromes-CL-Red (rxn45955)